A KEGG ortholog group

## Pathways
- Vascular smooth muscle contraction (map04270)
- Apelin signaling pathway (map04371)
- Motor proteins (map04814)
- Relaxin signaling pathway (map04926)

## Diseases
- Familial thoracic aortic aneurysm and dissection (H00801)
- Moyamoya disease (H01396)

## Functional classification
- KEGG Orthology (KO) > Brite Hierarchies > Protein families: signaling and cellular processes > Cytoskeleton proteins
- KEGG Orthology (KO) > Brite Hierarchies > Protein families: signaling and cellular processes > Exosome
- Cytoskeleton proteins > Eukaryotic cytoskeleton proteins > Actin filaments / Microfilaments > Actins > Actins
- Exosome > Exosomal proteins > Exosomal proteins of colorectal cancer cells

Name of this ortholog: actin, aortic smooth muscle
KEGG ortholog K12313
Symbol: ACTA2

## Genes in model organisms
- Homo sapiens (human): ACTA2
- Mus musculus (house mouse): Acta2
- Rattus norvegicus (rat): Acta2
- Danio rerio (zebrafish): acta2

## References
- Munot P et al. A novel distinctive cerebrovascular phenotype is associated with heterozygous Arg179 ACTA2 mutations. Brain 135:2506-14 (2012) doi:10.1093/brain/aws172
- Kamada S and Kakunaga T. The nucleotide sequence of a human smooth muscle alpha-actin (aortic type) cDNA. Nucleic Acids Res 17:1767 (1989) PMID:2701935
